very long chain fatty acid biosynthesis II
Source: HumanCyc, through Pathway Commons. Organism: Homo sapiens.
Pathway Commons derived these pairs by rule from the database's reactions. Any PMIDs belong to those reactions, and may not test the pair.

Binary relations derived from the pathway's reactions:
- ELOVL1 catalyses a step that precedes the step catalysed by HSD17B12 [PMID 12482854, 23689133].
- ELOVL7 catalyses a step that precedes the step catalysed by HSD17B12 [PMID 8075637, 12482854, 19505953, 20937905, 21959040].
- TECR catalyses a step that precedes the step catalysed by ELOVL1 [PMID 12482854, 23689133].
- malonyl-CoA(5-) is consumed under control of ELOVL1 [PMID 8609415, 9732298, 10899997, 10970790, 12371743, 12716664 and 6 more]; ELOVL7 [PMID 19505953, 19826053, 20937905, 21959040].
- stearoyl-CoA(4-) is consumed under control of ELOVL7 [PMID 21959040].
- tetracosanoyl-CoA(4-) is consumed under control of ELOVL1 [PMID 16036915, 18728184, 23689133].
- Each of 3-oxoicosanoyl-CoA(4-), 3-oxodocosanoyl-CoA(4-), 3-oxotetracosanoyl-CoA(4-), 3-oxohexacosanoyl-CoA(4-) is consumed under control of HSD17B12 [PMID 12482854].
- Each of trans-2-hexacosenoyl-CoA(4-), trans-2-icosenoyl-CoA(4-), trans-2-docosenoyl-CoA(4-), trans-2-tetracosenoyl-CoA(4-) is consumed under control of TECR [PMID 12482854].
- icosanoyl-CoA(4-) is used to produce 3-oxodocosanoyl-CoA(4-), coenzyme A(4-) [PMID 19826053].
- malonyl-CoA(5-) is used to produce coenzyme A(4-) [PMID 1735445, 1834642, 1988962, 2355017, 2669958, 5411545 and 31 more]; 3-oxoicosanoyl-CoA(4-), 3-oxotetracosanoyl-CoA(4-); 3-oxodocosanoyl-CoA(4-) [PMID 19826053]; 3-oxohexacosanoyl-CoA(4-) [PMID 16036915, 18728184].
- stearoyl-CoA(4-) is used to produce coenzyme A(4-) [PMID 1988962, 2760547, 7822296, 9153233, 9242919, 10092594 and 7 more]; 3-oxoicosanoyl-CoA(4-).
- tetracosanoyl-CoA(4-) is used to produce 3-oxohexacosanoyl-CoA(4-), coenzyme A(4-) [PMID 16036915, 18728184].
- docosanoyl-CoA(4-) is used to produce 3-oxotetracosanoyl-CoA(4-), coenzyme A(4-).
- 3-oxoicosanoyl-CoA(4-) is used to produce (R)-3-hydroxyicosanoyl-CoA(4-).
- 3-oxodocosanoyl-CoA(4-) is used to produce (R)-3-hydroxydocosanoyl-CoA(4-).
- 3-oxotetracosanoyl-CoA(4-) is used to produce (3R)-3-hydroxytetracosanoyl-CoA(4-).
- 3-oxohexacosanoyl-CoA(4-) is used to produce (R)-3-hydroxyhexacosanoyl-CoA(4-).
- trans-2-hexacosenoyl-CoA(4-) is used to produce hexacosanoyl-CoA(4-).
- trans-2-icosenoyl-CoA(4-) is used to produce icosanoyl-CoA(4-).
- trans-2-docosenoyl-CoA(4-) is used to produce docosanoyl-CoA(4-).
- trans-2-tetracosenoyl-CoA(4-) is used to produce tetracosanoyl-CoA(4-).
- (R)-3-hydroxyicosanoyl-CoA(4-) is used to produce trans-2-icosenoyl-CoA(4-).
- (R)-3-hydroxydocosanoyl-CoA(4-) is used to produce trans-2-docosenoyl-CoA(4-).
- (3R)-3-hydroxytetracosanoyl-CoA(4-) is used to produce trans-2-tetracosenoyl-CoA(4-).
- (R)-3-hydroxyhexacosanoyl-CoA(4-) is used to produce trans-2-hexacosenoyl-CoA(4-).
- ELOVL1 controls production of coenzyme A(4-) [PMID 8609415, 9732298, 10899997, 10970790, 12371743, 12716664 and 6 more]; 3-oxohexacosanoyl-CoA(4-) [PMID 16036915, 18728184, 23689133].
- ELOVL7 controls production of coenzyme A(4-) [PMID 19505953, 19826053, 20937905, 21959040]; 3-oxoicosanoyl-CoA(4-) [PMID 21959040].
- HSD17B12 controls production of (3R)-3-hydroxytetracosanoyl-CoA(4-), (R)-3-hydroxydocosanoyl-CoA(4-), (R)-3-hydroxyhexacosanoyl-CoA(4-), (R)-3-hydroxyicosanoyl-CoA(4-) [PMID 12482854].
- TECR controls production of docosanoyl-CoA(4-), hexacosanoyl-CoA(4-), icosanoyl-CoA(4-), tetracosanoyl-CoA(4-) [PMID 12482854].
- icosanoyl-CoA(4-) reacts with malonyl-CoA(5-) [PMID 19826053].
- malonyl-CoA(5-) reacts with stearoyl-CoA(4-) [PMID 10479480]; tetracosanoyl-CoA(4-) [PMID 16036915, 18728184]; docosanoyl-CoA(4-).

Genes (4): ELOVL1, ELOVL7, HSD17B12, TECR
Small molecules (19): (3R)-3-hydroxytetracosanoyl-CoA(4-); (R)-3-hydroxydocosanoyl-CoA(4-); (R)-3-hydroxyhexacosanoyl-CoA(4-); (R)-3-hydroxyicosanoyl-CoA(4-); 3-oxodocosanoyl-CoA(4-); 3-oxohexacosanoyl-CoA(4-); 3-oxoicosanoyl-CoA(4-); 3-oxotetracosanoyl-CoA(4-); coenzyme A(4-); docosanoyl-CoA(4-); hexacosanoyl-CoA(4-); icosanoyl-CoA(4-); malonyl-CoA(5-); stearoyl-CoA(4-); tetracosanoyl-CoA(4-); trans-2-docosenoyl-CoA(4-); trans-2-hexacosenoyl-CoA(4-); trans-2-icosenoyl-CoA(4-); trans-2-tetracosenoyl-CoA(4-)